POP4
Type: protein
Organism: Homo sapiens
Identifier: O95707
Protein name: Ribonuclease P protein subunit p29

Targets:
POP4 is a component of Nucleolar ribonuclease P complex (complex). PMID 30454648
POP4 is a component of Ribonuclease MRP complex (complex). PMID 40413743